A lipid-related gene of Rattus norvegicus (LIPID MAPS Proteome Database).

KEGG pathways: Glycosphingolipid biosynthesis - ganglio series; Metabolic pathways
Reactome pathways: Asparagine N-linked glycosylation; Biosynthesis of the N-glycan precursor (dolichol lipid-linked oligosaccharide, LLO) and transfer to a nascent protein; Metabolism of proteins; Post-translational protein modification; Sialic acid metabolism; Synthesis of substrates in N-glycan biosythesis
GO function: alpha-N-acetylgalactosaminide alpha-2,6-sialyltransferase activity (IEA)
GO process: ganglioside biosynthetic process (IEA); oligosaccharide biosynthetic process (IEA); protein glycosylation (IEA)
GO component: Golgi apparatus (IEA); integral component of membrane (IEA)
Domains: Glycosyl transferase, family 29

Name of this entry: St6galnac6, ST6 (alpha-N-acetyl-neuraminyl-2,3-beta-galactosyl-1,3)-N-acetylgalactosaminide alpha-2,6-sialyltransferase 6 (Rattus norvegicus).